3-[(4R)-4-hydroxycyclohexa-1,5-dien-1-yl]-2-oxopropanoate isomerase
KEGG reaction R11065

Equation
3-[(4R)-4-Hydroxycyclohexa-1,5-dien-1-yl]-2-oxopropanoate <=> 3-[(1E,4R)-4-Hydroxycyclohex-2-en-1-ylidene]-2-oxopropanoate

Compounds
  3-[(4R)-4-Hydroxycyclohexa-1,5-dien-1-yl]-2-oxopropanoate (C20953, C9H10O4)
  3-[(1E,4R)-4-Hydroxycyclohex-2-en-1-ylidene]-2-oxopropanoate (C21085, C9H10O4)

Substrate-product pairs
  3-[(4R)-4-Hydroxycyclohexa-1,5-dien-1-yl]-2-oxopropanoate / 3-[(1E,4R)-4-Hydroxycyclohex-2-en-1-ylidene]-2-oxopropanoate (RC03339)

Pathways
  Biosynthesis of various antibiotics (map00998)
  Metabolic pathways (map01100)
  Biosynthesis of secondary metabolites (map01110)

Modules
  Bacilysin biosynthesis, prephenate => bacilysin (M00787)

Enzymes
  3-[(4R)-4-hydroxycyclohexa-1,5-dien-1-yl]-2-oxopropanoate isomerase (EC 5.3.3.19)

Orthologs
  3-[(4R)-4-hydroxycyclohexa-1,5-dien-1-yl]-2-oxopropanoate isomerase (bacB, K19547)

Cross-references
  RHEA: 33822
